Spg33-Plp1 complex
Mus musculus, CORUM

Protrudin is an integral membrane protein that regulates polarized vesicular trafficking in neurons. It possesses a hairpin domain and interacts with HSP-related proteins including myelin proteolipid protein 1 (SPG2), atlastin-1 (SPG3A), REEP1 (SPG31), REEP5 (similar to REEP1), Kif5A (SPG10), Kif5B, Kif5C, andreticulon 1, 3, and 4 (similar to reticulon 2, SPG12). Membrane topology analysis indicated that one of three hydrophobic segments of protrudin forms a hydrophobic hairpin domain similar to those of other SPG proteins. Protrudin was found to localize predominantly to the tubular endoplasmic reticulum (ER), and forced expression of protrudin promoted the formation and stabilization of the tubular ER network. Protrudin facilitates the interaction of Kif5 with Rab11, VAP family proteins, Surf4, and reticulon proteins, suggesting that it serves as an adaptor protein and that the protrudin-Kif5 complex contributes to the transport of these proteins in neurons.

Synonyms: Zfyve27-PLP1 complex; Protrudin-Spg2 complex
Functions: endoplasmic reticulum; endoplasmic reticulum tubular network assembly; endoplasmic reticulum tubular network maintenance; vesicle-mediated transport
Disease: The protrudin gene (ZFYVE27) is mutated in a subset of human individuals with hereditary spastic paraplegia (HSP), and protrudin is therefore also referred to as spastic paraplegia 33 (SPG33). It is suggested that protrudin contributes to the regulation of ER morphology and function, and that its deregulation by mutation is a causative defect in HSP.
Cell line: brain
Purification: coimmunoprecipitation
Reference: PMID 24668814

Subunits (2):
- Plp1 (proteolipid protein (myelin) 1): Myelin proteolipid protein
- Zfyve27 (zinc finger, FYVE domain containing 27): Protrudin
